Reaction: 2 nitric oxide (MNXM1107902) + 3 Oxidized flavodoxin (MNXM727219) + 2 L-citrulline (MNXM732471) + 4 H2O (WATER) = 3 Reduced flavodoxin (MNXM727503) + 4 O2 (MNXM735438) + 2 L-arginine (MNXM739527)
Not balanced or not checked.
Compounds:
- nitric oxide (MNXM1107902; chebi:16480), NO, charge 0, SMILES [N]=O
- Oxidized flavodoxin (MNXM727219; keggC:C02869)
- L-citrulline (MNXM732471; chebi:57743), C6H13N3O3, charge 0, SMILES NC(=O)NCCC[C@H]([NH3+])C(=O)[O-]
- H2O (WATER; mnx:WATER), H2O, charge 0, SMILES [H]O[H]
- Reduced flavodoxin (MNXM727503; keggC:C02745)
- O2 (MNXM735438; chebi:15379), O2, charge 0, SMILES O=O
- L-arginine (MNXM739527; chebi:32682), C6H15N4O2, charge 1, SMILES NC(=[NH2+])NCCC[C@H]([NH3+])C(=O)[O-]

The same reaction in each source database:
- KEGG: 2 L-Arginine + 3 Reduced flavodoxin + 4 Oxygen <=> 2 L-Citrulline + 2 Nitric oxide + 3 Oxidized flavodoxin + 4 H2O

Names: L-arginine,reduced-flavodoxin:oxygen oxidoreductase (nitric-oxide-forming); nitric-oxide synthase (flavodoxin)
EC numbers: 1.14.14.47 (nitric-oxide synthase (flavodoxin))
Source identifiers: KEGG R11711
MetaNetX MNXR163448
